Regulon: glmS regulon
Organism: Bacillus pumilus SAFR-032
Source: RegPrecise 3
Regulator type: RNA regulatory element
Size: 1 genes in 1 operons
Method: comparative genomics reconstruction; positions are relative to the first gene's start codon
Biological process: Amino sugar metabolism
Effector: Glucosamine-6-phosphate
Regulator family: RF00234
Regulog: glmS - Bacillales

Regulated operons:
Operon glmS
  Element: TTATAATTATAGCGC... at -269 (score 129.4)
  glmS (BPUM_0165): Glucosamine--fructose-6-phosphate aminotransferase [isomerizing] (EC 2.6.1.16)
